Lovastatin nonaketide synthase, polyketide synthase component (gene LOVB, UniProt Q0C8M3, HMDBP13614); also called LNKS

Organism: Aspergillus terreus NIH2624
EC: 2.3.1.161
Specific function: Lovastatin nonaketide synthase; part of the gene cluster that mediates the biosynthesis of lovastatin (also known as mevinolin, mevacor or monacolin K), a hypolipidemic inhibitor of (3S)-hydroxymethylglutaryl-coenzyme A (HMG-CoA) reductase (HMGR) (PubMed:10334994, PubMed:12929390, PubMed:21495633, PubMed:23023987). The first step in the biosynthesis of lovastatin is the production of dihydromonacolin L acid by the lovastatin nonaketide synthase lovB and the trans-acting enoyl reductase lovC via condensation of one acetyl-CoA unit and 8 malonyl-CoA units (PubMed:10334994, PubMed:10381407, PubMed:19900898, PubMed:22733743, PubMed:23023987). Dihydromonacolin L acid is released from lovB by the thioesterase lovG (PubMed:23653178). Next, dihydromonacolin L acid is oxidized by the dihydromonacolin L monooxygenase lovA twice to form monacolin J acid (PubMed:12929390, PubMed:21495633). The 2-methylbutyrate moiety of lovastatin is synthesized by the lovastatin diketide synthase lovF via condensation of one acetyl-CoA unit and one malonyl-CoA unit (PubMed:19530726, PubMed:21069965). Finally, the covalent attachment of this moiety to monacolin J acid is catalyzed by the transesterase lovD to yield lovastatin (PubMed:10334994, PubMed:17113998, PubMed:18988191, PubMed:19875080, PubMed:24727900). LovD has broad substrate specificity and can also convert monacolin J to simvastatin using alpha-dimethylbutanoyl-S-methyl-3-mercaptopropionate (DMB-S-MMP) as the thioester acyl donor, and can also catalyze the reverse reaction and function as hydrolase in vitro (PubMed:19875080). LovD has much higher activity with LovF-bound 2-methylbutanoate than with free diketide substrates (PubMed:21069965).
Domains: Acyl_transf_1 (PF00698), ketoacyl-synt (PF00109), Ketoacyl-synt_C (PF02801), KR (PF08659), Methyltransf_12 (PF08242), PP-binding (PF00550), PS-DH (PF14765), KAsynt_C_assoc (PF16197), Condensation (PF00668)

Pathways
lovastatin biosynthesis

Associated metabolites
HMG-CoA

Gene Ontology
Biological process: fatty acid biosynthetic process; methylation
Molecular function: lovastatin nonaketide synthase activity; oxidoreductase activity; phosphopantetheine binding; methyltransferase activity; 3-oxoacyl-[acyl-carrier-protein] synthase activity

References
PMID 10334994, PMID 6933445, PMID 10381407, PMID 12929390, PMID 17113998, PMID 18988191, PMID 19875080, PMID 19530726, PMID 19900898, PMID 21069965, PMID 21495633, PMID 23653178, PMID 29236027, PMID 29932104, PMID 22733743, PMID 24727900, PMID 23023987